cg3388 regulon
Corynebacterium glutamicum ATCC 13032, CoryneRegNet 7

Activated targets (3):
Operon starting at cg3387
  - cg3387: predicted, PMID 17183485
  - catA3 (cg3385): predicted, PMID 17183485
  - tcbF (cg3386): predicted, PMID 17183485
